MNXR201548: reaction in the MetaNetX namespace

Reaction: L-kynurenine [side 1] + L-tryptophan [side 2] = L-kynurenine [side 2] + L-tryptophan [side 1]
Mass and charge balanced. Transport between compartments.

The same reaction in each source database:
- Rhea 71183: L-kynurenine(out) + L-tryptophan(in) = L-kynurenine(in) + L-tryptophan(out)
